# hsa-miR-7150

Organism: Mus musculus
Source: miRTarBase
Content: experimentally tested microRNA to target interactions; genes are those of the organism named

Weak evidence from HITS-CLIP聽, PMID 24038734 (3):
Gnl1, Serpine1, Rgs4
